Prenol (cpd01000) in ModelSEED biochemistry

formula C5H10O, charge 0, mass 86.0; SMILES CC(C)=CCO; InChIKey ASUAYTHWZCLXAN-UHFFFAOYSA-N

Synonyms: 3-Methyl-2-buten-1-ol; 3-methyl-2-buten-1-ol; 3-methylbut-2-en-1-ol; Prenyl alcohol; isopentenol

KEGG C01390; MetaCyc PRENOL; ChEBI 16019; BiGG 3mbald

Formed in:
- H2O + DMAPP => PPi + Prenol (rxn02524, EC 3.1.7.1)
Consumed in:
- ATP + Prenol <=> ADP + H+ + DMAP (rxn44243)
- NADP + Prenol <=> NADPH + H+ + 3-Methylbut-2-enal (rxn54464)